OptFlux repository model iCyj826: Reactions with no subsystem (part 2 of 2)
Organism: an organism that the file does not name
281 reactions and 177 genes.

110. Lysophospholipase L2 (2-acylglycerophosphoethanolamine, n-C12:0), EC 3.1.1.5
   H2O + 2-Acyl-sn-glycero-3-phosphoethanolamine dodecanoyl <=> H+ + Glycerophosphoethanolamine + ddca  (cytosol)
   Genes: Cyan7822_5079

111. Lysophospholipase L1 (2-acylglycerophosphoethanolamine, n-C16:1) (periplasm), EC 3.1.1.5
   H2O + 1-Acyl-sn-glycero-3-phosphoethanolamine hexadec-9-enoyl <=> H+ + Glycerophosphoethanolamine + hexadecenoate  (cytosol)
   Genes: Cyan7822_5079

112. Lysophospholipase L2 (2-acylglycerophosphoethanolamine, n-C14:0), EC 3.1.1.5
   H2O + 2-Acyl-sn-glycero-3-phosphoethanolamine tetradecanoyl <=> H+ + Glycerophosphoethanolamine + Myristic acid  (cytosol)
   Genes: Cyan7822_5079

113. Lysophospholipase L2 (2-acylglycerophosphoethanolamine, n-C16:1), EC 3.1.1.5
   H2O + 2-Acyl-sn-glycero-3-phosphoethanolamine hexadec-9-enoyl <=> H+ + Glycerophosphoethanolamine + hexadecenoate  (cytosol)
   Genes: Cyan7822_5079

114. Lysophospholipase L2 (2-acylglycerophosphoethanolamine, n-C18:0), EC 3.1.1.5
   H2O + 2-Acyl-sn-glycero-3-phosphoethanolamine (n-C18:0) <=> H+ + Glycerophosphoethanolamine + ocdca  (cytosol)
   Genes: Cyan7822_5079

115. Lysophospholipase L2 (2-acylglycerophosphoethanolamine, n-C18:1), EC 3.1.1.5
   H2O + 2-Acyl-sn-glycero-3-phosphoethanolamine octadec-11-enoyl <=> H+ + Glycerophosphoethanolamine + octadecenoate  (cytosol)
   Genes: Cyan7822_5079

116. Lysophospholipase L1 (2-acylglycerophosphoglycerol, n-C18:1) (periplasm), EC 3.1.1.5
   H2O + 1-Acyl-sn-glycero-3-phosphoglycerol octadec-11-enoyl <=> H+ + octadecenoate + Glycerophosphoglycerol  (cytosol)
   Genes: Cyan7822_5079

117. Lysophospholipase L1 (2-acylglycerophosphoglycerol, n-C14:0) (periplasm), EC 3.1.1.5
   H2O + 1-Acyl-sn-glycero-3-phosphoglycerol tetradecanoyl <=> H+ + Myristic acid + Glycerophosphoglycerol  (cytosol)
   Genes: Cyan7822_5079

118. Lysophospholipase L1 (2-acylglycerophosphoglycerol, n-C14:1) (periplasm), EC 3.1.1.5
   H2O + 1-Acyl-sn-glycero-3-phosphoglycerol tetradec-7-enoyl <=> H+ + tetradecenoate + Glycerophosphoglycerol  (cytosol)
   Genes: Cyan7822_5079

119. Lysophospholipase L1 (2-acylglycerophosphoglycerol, n-C16:1) (periplasm), EC 3.1.1.5
   H2O + 1-Acyl-sn-glycero-3-phosphoglycerol hexadec-9-enoyl <=> H+ + hexadecenoate + Glycerophosphoglycerol  (cytosol)
   Genes: Cyan7822_5079

120. Lysophospholipase L1 (2-acylglycerophosphoglycerol, n-C18:0) (periplasm), EC 3.1.1.5
   H2O + 1-Acyl-sn-glycero-3-phosphoglycerol octadecanoyl <=> H+ + ocdca + Glycerophosphoglycerol  (cytosol)
   Genes: Cyan7822_5079

121. Lysophospholipase L2 (2-acylglycerophosphoglycerol, n-C18:0), EC 3.1.1.5
   H2O + 2-Acyl-sn-glycero-3-phosphoglycerol octadecanoyl <=> H+ + ocdca + Glycerophosphoglycerol  (cytosol)
   Genes: Cyan7822_5079

122. Lysophospholipase L2 (2-acylglycerophosphoglycerol, n-C12:0), EC 3.1.1.5
   H2O + 2-Acyl-sn-glycero-3-phosphoglycerol dodecanoyl <=> H+ + ddca + Glycerophosphoglycerol  (cytosol)
   Genes: Cyan7822_5079

123. Lysophospholipase L2 (2-acylglycerophosphoglycerol, n-C14:0), EC 3.1.1.5
   H2O + 2-Acyl-sn-glycero-3-phosphoglycerol tetradecanoyl <=> H+ + Myristic acid + Glycerophosphoglycerol  (cytosol)
   Genes: Cyan7822_5079

124. Lysophospholipase L2 (2-acylglycerophosphoglycerol, n-C16:1), EC 3.1.1.5
   H2O + 2-Acyl-sn-glycero-3-phosphoglycerol hexadec-9-enoyl <=> H+ + hexadecenoate + Glycerophosphoglycerol  (cytosol)
   Genes: Cyan7822_5079

125. Lysophospholipase L2 (2-acylglycerophosphoglycerol, n-C18:1), EC 3.1.1.5
   H2O + 2-Acyl-sn-glycero-3-phosphoglycerol octadec-11-enoyl <=> H+ + octadecenoate + Glycerophosphoglycerol  (cytosol)
   Genes: Cyan7822_5079

126. Glycerophosphodiester phosphodiesterase (Glycerophosphoglycerol), EC 3.1.4.46
   H2O + Glycerophosphoglycerol => Glycerol-3-phosphate + Glycerol  (cytosol)
   Genes: Cyan7822_2569 or Cyan7822_5301

127. Glycerol-ester acylhydrolase, EC 3.1.1.23
   H2O + 2-Glyceride <=> H+ + Glycerol + Carboxylic acid  (cytosol)
   Genes: Cyan7822_5079

128. fatty-acid--CoA ligase (octadecenoate), EC 6.2.1.3
   H+ + ATP + CoA + octadecenoate => PPi + AMP + Octadecenoyl-CoA  (cytosol)
   Genes: Cyan7822_0163 or Cyan7822_4842 or Cyan7822_5813 or Cyan7822_5861 or Cyan7822_5887 or Cyan7822_5889 or Cyan7822_5976 or Cyan7822_5977 or Cyan7822_5978 or Cyan7822_5886

129. fatty-acid--CoA ligase (hexadecenoate), peroxisomal, EC 6.2.1.3
   H+ + ATP + CoA + hexadecenoate => PPi + AMP + Hexadecenoyl-CoA  (cytosol)
   Genes: Cyan7822_0163 or Cyan7822_4842 or Cyan7822_5813 or Cyan7822_5861 or Cyan7822_5887 or Cyan7822_5889 or Cyan7822_5976 or Cyan7822_5977 or Cyan7822_5978 or Cyan7822_5886

130. fatty-acid--CoA ligase (tetradecenoate), peroxisomal, EC 6.2.1.3
   H+ + ATP + CoA + tetradecenoate <=> PPi + AMP + Tetradecenoyl-CoA  (cytosol)
   Genes: Cyan7822_0163 or Cyan7822_4842 or Cyan7822_5813 or Cyan7822_5861 or Cyan7822_5887 or Cyan7822_5889 or Cyan7822_5976 or Cyan7822_5977 or Cyan7822_5978 or Cyan7822_5886

131. CDP-diacylglycerol synthetase (n-C16:1), EC 2.7.7.41
   CTP + 1,2-dihexadec-9-enoyl-sn-glycerol 3-phosphate => PPi + CDP-1,2-dihexadec-9-enoylglycerol  (cytosol)
   Genes: Cyan7822_0104

132. Phosphatidate phosphatase (n-C16:1), EC 3.1.3.4
   H2O + 1,2-dihexadec-9-enoyl-sn-glycerol 3-phosphate => H+ + Phosphate + 1,2-Diacyl-sn-glycerol dihexadec-9-enoyl  (cytosol)
   Genes: Cyan7822_0383

133. Galactosyltransferase (n-C16:1), EC 2.4.1.6
   UDP-galactose + 1,2-Diacyl-sn-glycerol dihexadec-9-enoyl => H+ + UDP + 1,2-Diacyl-3-beta-D-galactosyl-sn-glycerol (n-C16:1)  (cytosol)
   Genes: Cyan7822_2203

134. Digalactosyldiacylglycerol synthase (n-C16:1), EC 2.4.1.241
   UDP-galactose + 1,2-Diacyl-3-beta-D-galactosyl-sn-glycerol (n-C16:1) => UDP + Digalactosyl-diacylglycerol(n-C16:1)  (cytosol)
   Genes: Cyan7822_2203

135. diacylglycerol kinase (n-C16:1), EC 2.7.1.107
   ATP + 1,2-Diacyl-sn-glycerol dihexadec-9-enoyl => ADP + 1,2-dihexadec-9-enoyl-sn-glycerol 3-phosphate  (cytosol)
   Genes: Cyan7822_5561

136. Sulfoquinovosyltransferase (n-C16:1), EC 2.4.1.-
   H2O + UDP-6-sulfoquinovose + 1,2-Diacyl-sn-glycerol dihexadec-9-enoyl => H+ + UDP + Sulfoquinovosyldiacylglycerol (n-C16:1)  (cytosol)
   Genes: Cyan7822_3817

137. Octadecanoyl-ACP desaturase (n-C18:0ACP -> n-C18:1ACP), EC 1.14.19.2
   O2 + H+ + NADPH + Stearoyl-[acyl-carrier protein] => 2 H2O + NADP + Octadecenoyl-ACP  (cytosol)
   Genes: Cyan7822_5588

138. Octadecenoyl-ACP desaturase (n-C18:1ACP -> n-C18:2ACP)
   O2 + H+ + NADPH + Octadecenoyl-ACP => 2 H2O + NADP + Octadecynoyl-ACP  (cytosol)

139. Octadecynoyl-ACP desaturase (n-C18:2ACP -> n-C18:3ACP)
   O2 + H+ + NADPH + Octadecynoyl-ACP => 2 H2O + NADP + alpha-Linolenoyl-ACP  (cytosol)

140. ATP:D-fructose 6-phosphotransferase, EC 2.7.1.4
   ATP + D-Fructose => ADP + D-fructose-6-phosphate  (cytosol)
   Genes: Cyan7822_2930

141. D-Mannose-6-phosphate ketol-isomerase, EC 5.3.1.8
   D-mannose-6-phosphate <=> D-fructose-6-phosphate  (cytosol)
   Genes: Cyan7822_4012 or Cyan7822_2132

142. D-Glucose-6-phosphate ketol-isomerase, EC 5.3.1.9
   D-glucose-6-phosphate <=> D-fructose-6-phosphate  (cytosol)
   Genes: Cyan7822_4412

143. Glu-tRNA(Gln):L-glutamine amido-ligase(ADP-forming), EC 6.3.5.7
   ATP + L-Glutamine + Glu-tRNA(Gln) => L-Glutamate + H+ + ADP + Phosphate + Gln-tRNA(Gln)  (cytosol)
   Genes: Cyan7822_4475 and Cyan7822_4809 and Cyan7822_0801

144. Glycerone phosphate phosphohydrolase (alkaline optimum), EC 3.1.3.1
   H2O + Glycerone-phosphate => H+ + Phosphate + Glycerone  (cytosol)
   Genes: (Cyan7822_0583 or Cyan7822_0584 or Cyan7822_1073 or Cyan7822_1418 or Cyan7822_2101 or Cyan7822_2544 or Cyan7822_3049 or Cyan7822_5116 or Cyan7822_5405 or Cyan7822_5407 or Cyan7822_5672 or Cyan7822_5863 or Cyan7822_6359 or Cyan7822_6360 or Cyan7822_5952) and (Cyan7822_5426)

145. 3-Phospho-D-glyceroyl phosphate phosphohydrolase, EC 3.6.1.7
   H2O + 1,3-Bisphospho-D-glycerate => 2 H+ + Phosphate + 3-Phosphoglycerate  (cytosol)
   Genes: Cyan7822_1071

146. ATP maintenance, EC 3.6.1.15
   H2O + ATP => H+ + ADP + Phosphate  (cytosol)
   Genes: Cyan7822_3587

147. erythro ethyl malate dehydrogenase, EC 1.1.1.85
   NAD + 2-Ethyl-3-hydroxysuccinate <=> NADH + CO2 + 2-Oxovalerate  (cytosol)
   Genes: Cyan7822_3255

148. Propanol dehydrogenase, EC 1.1.1.2
   NADH + H+ + Propanal <=> NAD + Optal  (cytosol)
   Genes: Cyan7822_3470 or Cyan7822_3027

149. rxn02527p, EC 1.1.1.-
   NADH + H+ + Propanal <=> NAD + Optal  (cytosol)
   Genes: Cyan7822_3475

150. rxn02528p, EC 1.1.1.-
   H+ + NADPH + Propanal <=> NADP + Optal  (cytosol)
   Genes: Cyan7822_3475

151. N-Acetylmuramoyl-Ala amidohydrolase, EC 3.5.1.28
   H2O + N-Acetylmuramoyl-Ala => L-Alanine + N-Acetyl-D-muramoate  (cytosol)
   Genes: Cyan7822_1097 or Cyan7822_5488

152. g-glutamyltransferase, EC 2.3.2.2
   L-Alanine + GSH => Cys-Gly + 5-L-Glutamyl-L-alanine  (cytosol)
   Genes: Cyan7822_2486 or Cyan7822_2190

153. gamma-glutamylcyclotransferase
   5-L-Glutamyl-L-alanine => L-Alanine + 5-Oxoproline  (cytosol)
   Genes: Cyan7822_0014

154. biotin synthase (ala-L producing)
   Dethiobiotin + L-Cysteine <=> L-Alanine + 2 H+ + BIOT  (cytosol)
   Genes: Cyan7822_0356 and (Cyan7822_2145 or Cyan7822_3673 or Cyan7822_3142 or Cyan7822_0981)

155. Dethiobiotin:sulfur sulfurtransferase, EC 2.8.1.6
   Dethiobiotin + 2 S <=> BIOT + H2S  (cytosol)
   Genes: Cyan7822_0356

156. arsenate reductase, EC 1.20.4.1
   2 H+ + 2 GSH + Arsenate => H2O + Oxidized glutathione + Arsenite  (cytosol)
   Genes: Cyan7822_5306

157. 4a-hydroxytetrahydrobiopterin dehydratase, EC 4.2.1.96
   O2 + NH3 + (6R)-6-(L-erythro-1,2-Dihydroxypropyl)-5,6,7,8-tetrahydro-4a-hydroypterin => 2 H2O + Dihydrobiopterin  (cytosol)
   Genes: Cyan7822_4067

158. polyphosphate kinase, EC 2.7.4.1
   ATP + PPi => ADP + Triphosphate  (cytosol)
   Genes: Cyan7822_3203

159. Triphosphate phosphohydrolase, EC 3.6.1.1
   H2O + Triphosphate => PPi + Phosphate  (cytosol)
   Genes: Cyan7822_5485

160. O-Succinylbenzoyl-CoA 1,4-dihydroxy-2-naphthoate-lyase, EC 4.1.3.36
   Succinylbenzoyl-CoA => CoA + 1-4-Dihydroxy-2-naphthoate  (cytosol)
   Genes: Cyan7822_3453

161. all-trans-nonaprenyl-diphosphate synthase [geranyl-diphosphate specific], EC 2.5.1.84
   Geranyldiphosphate + 7 Isopentenyldiphosphate => 7 PPi + Solanesyl diphosphate  (cytosol)
   Genes: Cyan7822_0065

162. homogentisate solanyltransferase
   H+ + Homogentisate + Solanesyl diphosphate <=> CO2 + PPi + 2-methyl-6-solanyl-1,4-benzoquinone  (cytosol)
   Genes: Cyan7822_0002

163. dITP phosphohydrolase, EC 3.6.1.15
   H2O + dITP => H+ + Phosphate + dIDP  (cytosol)
   Genes: Cyan7822_3587

164. dGTP phosphohydrolase, EC 3.6.1.15
   H2O + dGTP => H+ + Phosphate + dGDP  (cytosol)
   Genes: Cyan7822_3587

165. guanylate kinase (GMP:dATP), EC 2.7.4.8
   GMP + dATP => GDP + dADP  (cytosol)
   Genes: Cyan7822_0099

166. glycogen synthase (ADPGlc), EC 2.4.1.21
   5 ADPglucose => 5 H+ + 5 ADP + Amylose  (cytosol)
   Genes: Cyan7822_4734 or Cyan7822_2570

167. 1,4-alpha-glucan branching enzyme, EC 2.4.1.18
   Amylose => Glycogen  (cytosol)
   Genes: Cyan7822_5078 or Cyan7822_2889 or Cyan7822_1547

168. Adenosine 3',5'-bisphosphate 3'(2')-phosphohydrolase, EC 3.1.3.7
   H2O + Adenosine 3-5-bisphosphate => H+ + AMP + Phosphate  (cytosol)
   Genes: Cyan7822_0438

169. (R)-2-Methylmalate hydro-lyase, EC 4.2.1.35
   Citramalate <=> H2O + Citraconate  (cytosol)
   Genes: Cyan7822_1145 and Cyan7822_4259

170. 2-Acetolactate methylmutase, EC 1.1.1.86
   ALCTT <=> 2-Oxo-3-hydroxyisovalerate  (cytosol)
   Genes: Cyan7822_0132

171. (S)-2-Aceto-2-hydroxybutanoate pyruvate-lyase (carboxylating), EC 2.2.1.6
   2-Oxobutyrate + 2-Hydroxyethyl-ThPP => TPP + 2-Aceto-2-hydroxybutanoate  (cytosol)
   Genes: Cyan7822_0349

172. Cyanophycin monomer synthesis
   L-Aspartate + ATP + L-Arginine => ADP + Phosphate + L-arginine-L-aspartate monomer of cyanophycin  (cytosol)
   Genes: Cyan7822_2816

173. Cyanophycin synthase (L-aspartate adding)
   L-Aspartate + ATP + L-arginine-L-aspartate monomer of cyanophycin => ADP + Phosphate + Cyanophycin monomer with aspartate  (cytosol)
   Genes: Cyan7822_2816

174. Cyanophycin synthase (L-arginine adding)
   ATP + L-Arginine + Cyanophycin monomer with aspartate => H+ + ADP + Phosphate + Cyanophycin dimer  (cytosol)
   Genes: Cyan7822_2816

175. Cyanophycinase
   H2O + Cyanophycin dimer => 2 L-arginine-L-aspartate monomer of cyanophycin  (cytosol)
   Genes: Cyan7822_2815

176. Methyltransferase, EC 2.1.1.-
   S-Adenosyl-L-methionine + Tetrahydropteroyltri-L-glutamate => H+ + S-Adenosyl-homocysteine + 5-Methyltetrahydropteroyltri-L-glutamate  (cytosol)
   Genes: Cyan7822_2870 or Cyan7822_4910 or Cyan7822_3528 or Cyan7822_2811 or Cyan7822_5318

177. Nitric oxide dioxygenase
   2 O2 + NADH + 2 NO => NAD + H+ + 2 Nitrate  (cytosol)
   Genes: Cyan7822_3884

178. Nitric oxide dioxygenase (NADP specific)
   2 O2 + NADPH + 2 NO => H+ + NADP + 2 Nitrate  (cytosol)
   Genes: Cyan7822_3884

179. Hydrogenobyrinate a,c diamide synthase
   H2O + 2 ATP + 2 L-Glutamine + Hydrogenobyrinate => 2 L-Glutamate + H+ + 2 ADP + PPi + Hydrogenobyrinate diamide  (cytosol)
   Genes: Cyan7822_4175

180. Heme A synthase
   H2O + hemeO => 4 H+ + hemeA  (cytosol)
   Genes: Cyan7822_5081

181. Nucleoside triphosphate pyrophosphorylase (datp), EC 3.6.1.-
   H2O + dATP => H+ + PPi + dAMP  (cytosol)
   Genes: Cyan7822_3000

182. Nucleoside triphosphate pyrophosphorylase (dttp), EC 3.6.1.-
   H2O + TTP => H+ + PPi + dTMP  (cytosol)
   Genes: Cyan7822_3000

183. phosphoribosylaminoimidazole carboxylase (ATP-dependent)
   H2O + ATP + CO2 + AIR => 2 H+ + ADP + Phosphate + 5'-Phosphoribosyl-4-carboxy-5-aminoimidazole  (cytosol)
   Genes: Cyan7822_3129 and Cyan7822_1306

184. thiazole phosphate synthesis
   ATP + L-Cysteine + 1-deoxy-D-xylulose5-phosphate + L-Tyrosine => H2O + L-Alanine + H+ + CO2 + PPi + AMP + 4-Methyl-5--2-phosphoethyl-thiazole + 4-Hydroxy-benzylalcohol  (cytosol)
   Genes: Cyan7822_5206

185. 4-amino-5-hydroxymethyl-2-methylpyrimidine synthetase
   H2O + AIR => 0.5 O2 + 2 H+ + Phosphate + Glycolaldehyde + Toxopyrimidine  (cytosol)
   Genes: Cyan7822_3413

186. Propanoyl-CoA:acetyl-CoA C-acyltransferase, EC 2.3.1.16
   Propionyl-CoA + Chenodeoxyglycocholoyl-CoA <=> CoA + 3alpha,7alpha-Dihydroxy-5beta-24-oxocholestanoyl-CoA  (cytosol)
   Genes: Cyan7822_1326

187. 3-ketoacyl-CoA thiolase, EC 2.3.1.16
   CoA + 3-Oxostearoyl-CoA <=> Acetyl-CoA + Palmitoyl-CoA  (cytosol)
   Genes: Cyan7822_1326

188. acetyl-CoA acyltransferase (tetracosanoyl-CoA), peroxisomal, EC 2.3.1.16
   CoA + 3-Oxohexacosyl-CoA <=> Acetyl-CoA + Lignoceroyl-CoA  (cytosol)
   Genes: Cyan7822_1326

189. Acetyl-CoA:glycine C-acetyltransferase, EC 2.3.1.29
   Acetyl-CoA + Glycine <=> CoA + 2-Amino-acetoacetate  (cytosol)
   Genes: Cyan7822_0422 or Cyan7822_5538

190. Acetyl-CoA:chloramphenicol O3-acetyltransferase, EC 2.3.1.28
   Acetyl-CoA + Chloramphenicol => CoA + Chloramphenicol 3-acetate  (cytosol)
   Genes: Cyan7822_1189

191. Acetyl-CoA:maltose O-acetyltransferase, EC 2.3.1.79
   Acetyl-CoA + Maltose => CoA + Acetyl-maltose  (cytosol)
   Genes: Cyan7822_3659

192. D-glucose O-acetyltransferase, EC 2.3.1.79
   Acetyl-CoA + D-Glucose => CoA + 6-Acetyl-D-glucose  (cytosol)
   Genes: Cyan7822_3659

193. rxn03282, EC 1.1.1.1
   NAD + 5beta-Cholestane-3alpha,7alpha,26-triol <=> NADH + H+ + 3alpha,7alpha-Dihydroxy-5beta-cholestan-26-al  (cytosol)
   Genes: (Cyan7822_1604) and (Cyan7822_3475)

194. Secondary_alcohol:NAD+ oxidoreductase, EC 1.1.1.1
   NAD + Secondary alcohol <=> NADH + H+ + Ketone  (cytosol)
   Genes: (Cyan7822_1604) and (Cyan7822_3475)

195. Secondary_alcohol:NAD+ oxidoreductase, EC 1.1.1.1
   NAD + R-CHOH-R' <=> NADH + H+ + R-CO-R'  (cytosol)
   Genes: (Cyan7822_1604) and (Cyan7822_3475)

196. 1-(1-Alkenyl)-sn-glycero-3-phosphocholine acylhydrolase, EC 3.1.1.5
   H2O + 1-Alkenylglycerophosphocholine => H+ + Glycerophosphocholine + Alkenate  (cytosol)
   Genes: Cyan7822_5079

197. Lysophospholipase L1 (2-acylglycerophosphotidate, n-C14:1) (periplasm), EC 3.1.1.5
   H2O + 1-tetradec-7-enoyl-sn-glycerol 3-phosphate => H+ + Glycerol-3-phosphate + tetradecenoate  (cytosol)
   Genes: Cyan7822_5079

198. Lysophospholipase L2 (2-acylglycerophosphotidate, n-C14:1), EC 3.1.1.5
   H2O + 2-tetradec-7-enoyl-sn-glycerol 3-phosphate => H+ + Glycerol-3-phosphate + tetradecenoate  (cytosol)
   Genes: Cyan7822_5079

199. Lysophospholipase L2 (2-acylglycerophosphoethanolamine, n-C14:1), EC 3.1.1.5
   H2O + 2-Acyl-sn-glycero-3-phosphoethanolamine tetradec-7-enoyl => H+ + Glycerophosphoethanolamine + tetradecenoate  (cytosol)
   Genes: Cyan7822_5079

200. Lysophospholipase L2 (2-acylglycerophosphoglycerol, n-C14:1), EC 3.1.1.5
   H2O + 2-Acyl-sn-glycero-3-phosphoglycerol tetradec-7-enoyl => H+ + tetradecenoate + Glycerophosphoglycerol  (cytosol)
   Genes: Cyan7822_5079

201. muconate cycloisomerase, EC 5.5.1.1
   H+ + cis,cis-Muconate <=> mucolactone  (cytosol)
   Genes: Cyan7822_0117

202. FACOAL170(ISO), EC 6.2.1.3
   H+ + ATP + CoA + fa11 => PPi + AMP + fa11coa  (cytosol)
   Genes: Cyan7822_0163 or Cyan7822_4842 or Cyan7822_5813 or Cyan7822_5861 or Cyan7822_5887 or Cyan7822_5889 or Cyan7822_5976 or Cyan7822_5977 or Cyan7822_5978 or Cyan7822_5886

203. FACOAL170(anteiso), EC 6.2.1.3
   H+ + ATP + CoA + fa12 => PPi + AMP + fa12coa  (cytosol)
   Genes: Cyan7822_0163 or Cyan7822_4842 or Cyan7822_5813 or Cyan7822_5861 or Cyan7822_5887 or Cyan7822_5889 or Cyan7822_5976 or Cyan7822_5977 or Cyan7822_5978 or Cyan7822_5886

204. FACOAL160(ISO), EC 6.2.1.3
   H+ + ATP + CoA + fa6 => PPi + AMP + fa6coa  (cytosol)
   Genes: Cyan7822_0163 or Cyan7822_4842 or Cyan7822_5813 or Cyan7822_5861 or Cyan7822_5887 or Cyan7822_5889 or Cyan7822_5976 or Cyan7822_5977 or Cyan7822_5978 or Cyan7822_5886

205. FACOAL150(ISO), EC 6.2.1.3
   H+ + ATP + CoA + fa3 => PPi + AMP + fa3coa  (cytosol)
   Genes: Cyan7822_0163 or Cyan7822_4842 or Cyan7822_5813 or Cyan7822_5861 or Cyan7822_5887 or Cyan7822_5889 or Cyan7822_5976 or Cyan7822_5977 or Cyan7822_5978 or Cyan7822_5886

206. FACOAL150(anteiso), EC 6.2.1.3
   H+ + ATP + CoA + fa4 => PPi + AMP + fa4coa  (cytosol)
   Genes: Cyan7822_0163 or Cyan7822_4842 or Cyan7822_5813 or Cyan7822_5861 or Cyan7822_5887 or Cyan7822_5889 or Cyan7822_5976 or Cyan7822_5977 or Cyan7822_5978 or Cyan7822_5886

207. FACOAL140(ISO), EC 6.2.1.3
   H+ + ATP + CoA + fa1 => PPi + AMP + fa1coa  (cytosol)
   Genes: Cyan7822_0163 or Cyan7822_4842 or Cyan7822_5813 or Cyan7822_5861 or Cyan7822_5887 or Cyan7822_5889 or Cyan7822_5976 or Cyan7822_5977 or Cyan7822_5978 or Cyan7822_5886

208. fatty-acid--CoA ligase (n-C26:0), peroxisomal, EC 6.2.1.3
   H+ + ATP + CoA + hexacosanoate => PPi + AMP + Hexacosanoyl-CoA  (cytosol)
   Genes: Cyan7822_0163 or Cyan7822_4842 or Cyan7822_5813 or Cyan7822_5861 or Cyan7822_5887 or Cyan7822_5889 or Cyan7822_5976 or Cyan7822_5977 or Cyan7822_5978 or Cyan7822_5886

209. fatty-acid--CoA ligase (n-C24:0), peroxisomal, EC 6.2.1.3
   H+ + ATP + CoA + tetracosanoate => PPi + AMP + Lignoceroyl-CoA  (cytosol)
   Genes: Cyan7822_0163 or Cyan7822_4842 or Cyan7822_5813 or Cyan7822_5861 or Cyan7822_5887 or Cyan7822_5889 or Cyan7822_5976 or Cyan7822_5977 or Cyan7822_5978 or Cyan7822_5886

210. fatty-acid--CoA ligase (octadecynoate), EC 6.2.1.3
   H+ + ATP + CoA + octadecynoate => PPi + AMP + Octadecynoyl-CoA  (cytosol)
   Genes: Cyan7822_0163 or Cyan7822_4842 or Cyan7822_5813 or Cyan7822_5861 or Cyan7822_5887 or Cyan7822_5889 or Cyan7822_5976 or Cyan7822_5977 or Cyan7822_5978 or Cyan7822_5886

211. fatty-acid--CoA ligase (Iso-C16:1), EC 6.2.1.3
   ATP + CoA + Fatty acid (Iso-C16:1) <=> PPi + AMP + Iso-C16:1 CoA  (cytosol)
   Genes: Cyan7822_0163 or Cyan7822_4842 or Cyan7822_5813 or Cyan7822_5861 or Cyan7822_5887 or Cyan7822_5889 or Cyan7822_5976 or Cyan7822_5977 or Cyan7822_5978 or Cyan7822_5886

212. fatty-acid--CoA ligase (anteiso-C17:1), EC 6.2.1.3
   ATP + CoA + Fatty acid (Anteiso-C17:1) <=> PPi + AMP + Anteiso-C17:1 CoA  (cytosol)
   Genes: Cyan7822_0163 or Cyan7822_4842 or Cyan7822_5813 or Cyan7822_5861 or Cyan7822_5887 or Cyan7822_5889 or Cyan7822_5976 or Cyan7822_5977 or Cyan7822_5978 or Cyan7822_5886

213. fatty-acid--CoA ligase (Iso-C17:1), EC 6.2.1.3
   ATP + CoA + Fatty acid (Iso-C17:1) <=> PPi + AMP + Iso-C17:1 CoA  (cytosol)
   Genes: Cyan7822_0163 or Cyan7822_4842 or Cyan7822_5813 or Cyan7822_5861 or Cyan7822_5887 or Cyan7822_5889 or Cyan7822_5976 or Cyan7822_5977 or Cyan7822_5978 or Cyan7822_5886

214. fatty-acid--CoA ligase (Iso-C14:0), EC 6.2.1.3
   H+ + ATP + CoA + fa1 => PPi + AMP + Iso-C14:0 CoA  (cytosol)
   Genes: Cyan7822_0163 or Cyan7822_4842 or Cyan7822_5813 or Cyan7822_5861 or Cyan7822_5887 or Cyan7822_5889 or Cyan7822_5976 or Cyan7822_5977 or Cyan7822_5978 or Cyan7822_5886

215. fatty-acid--CoA ligase (anteiso-C15:0), EC 6.2.1.3
   H+ + ATP + CoA + fa4 => PPi + AMP + Anteiso-C15:0 CoA  (cytosol)
   Genes: Cyan7822_0163 or Cyan7822_4842 or Cyan7822_5813 or Cyan7822_5861 or Cyan7822_5887 or Cyan7822_5889 or Cyan7822_5976 or Cyan7822_5977 or Cyan7822_5978 or Cyan7822_5886

216. fatty-acid--CoA ligase (Iso-C15:0), EC 6.2.1.3
   H+ + ATP + CoA + fa3 => PPi + AMP + Iso-C15:0 CoA  (cytosol)
   Genes: Cyan7822_0163 or Cyan7822_4842 or Cyan7822_5813 or Cyan7822_5861 or Cyan7822_5887 or Cyan7822_5889 or Cyan7822_5976 or Cyan7822_5977 or Cyan7822_5978 or Cyan7822_5886

217. fatty-acid--CoA ligase (Iso-C16:0), EC 6.2.1.3
   H+ + ATP + CoA + fa6 => PPi + AMP + Iso-C16:0 CoA  (cytosol)
   Genes: Cyan7822_0163 or Cyan7822_4842 or Cyan7822_5813 or Cyan7822_5861 or Cyan7822_5887 or Cyan7822_5889 or Cyan7822_5976 or Cyan7822_5977 or Cyan7822_5978 or Cyan7822_5886

218. fatty-acid--CoA ligase (anteiso-C17:0), EC 6.2.1.3
   H+ + ATP + CoA + fa12 => PPi + AMP + Anteiso-C17:0 CoA  (cytosol)
   Genes: Cyan7822_0163 or Cyan7822_4842 or Cyan7822_5813 or Cyan7822_5861 or Cyan7822_5887 or Cyan7822_5889 or Cyan7822_5976 or Cyan7822_5977 or Cyan7822_5978 or Cyan7822_5886

219. fatty-acid--CoA ligase (Iso-C17:0), EC 6.2.1.3
   H+ + ATP + CoA + fa11 => PPi + AMP + Iso-C17:0 CoA  (cytosol)
   Genes: Cyan7822_0163 or Cyan7822_4842 or Cyan7822_5813 or Cyan7822_5861 or Cyan7822_5887 or Cyan7822_5889 or Cyan7822_5976 or Cyan7822_5977 or Cyan7822_5978 or Cyan7822_5886

220. ADP-D-ribosyl-[dinitrogen reductase] ADPribosylhydrolase, EC 3.2.2.24
   H2O + ADP-D-ribosyl-[dinitrogen reductase] <=> ADP-D-ribose + [Dinitrogen reductase]  (cytosol)
   Genes: Cyan7822_0218

221. Phenol sulfate sulfohydrolase, EC 3.1.6.1
   H2O + Arylsulfate => H+ + Sulfate + Phenol  (cytosol)
   Genes: Cyan7822_0281 or Cyan7822_2504 or Cyan7822_5918

222. Sulfate adenyltransferase, EC 2.7.7.4
   H2O + ATP + GTP + Sulfate => PPi + Phosphate + GDP + APS  (cytosol)
   Genes: Cyan7822_5222 and Cyan7822_0104

223. Biotin synthase, EC 2.8.1.6
   Dethiobiotin + S-Adenosyl-L-methionine + S => H+ + BIOT + L-Methionine + 5'-Deoxyadenosine  (cytosol)
   Genes: Cyan7822_0356

224. L-methionine:thioredoxin-disulfide S-oxidoreductase, EC 1.8.4.11
   H2O + L-Methionine + trdox <=> trdrd + L-Methionine (S)-S-oxide  (cytosol)
   Genes: Cyan7822_4587 or Cyan7822_5558

225. Trihexosylceramide N-acetylhexosaminohydrolase, EC 3.2.1.52
   H2O + Globoside => N-Acetyl-D-chondrosamine + Trihexosylceramide  (cytosol)
   Genes: Cyan7822_0729

226. carbamate hydro-lyase, EC 4.2.1.104
   H2O + Cyanate => Carbamate  (cytosol)
   Genes: Cyan7822_0768

227. murein L,D-carboxypeptidase (murein5px4p) (periplasm), EC 3.4.17.13
   H2O + two disacharide linked murein units, pentapeptide crosslinked tetrapeptide (A2pm->D-ala) (middle of chain) <=> Ala-Ala + two disacharide linked murein units, tripeptide crosslinked tetrapeptide (A2pm->D-ala) (middle of chain)  (cytosol)
   Genes: Cyan7822_1005

228. murein L,D-carboxypeptidase (murein5p5p) (periplasm), EC 3.4.17.13
   Ala-Ala + two linked disacharide pentapeptide and tripeptide murein units (uncrosslinked, middle of chain) => H2O + two linked disacharide pentapeptide murein units (uncrosslinked, middle of chain)  (cytosol)
   Genes: Cyan7822_1005

229. murein D,D-carboxypeptidase (murein5p5p) (periplasm), EC 3.4.16.4
   H2O + two linked disacharide pentapeptide murein units (uncrosslinked, middle of chain) => D-Alanine + two linked disacharide pentapeptide and tetrapeptide murein units (uncrosslinked, middle of chain)  (cytosol)
   Genes: Cyan7822_2067 or Cyan7822_2278 or Cyan7822_2739 or Cyan7822_3198 or Cyan7822_4076 or Cyan7822_4202

230. murein L,D-carboxypeptidase (murein4p3p) (periplasm), EC 3.4.17.13
   H2O + two linked disacharide tetrapeptide and tripeptide murein units (uncrosslinked, middle of chain) <=> D-Alanine + two linked disacharide tripeptide murein units (uncrosslinked, middle of chain)  (cytosol)
   Genes: Cyan7822_1005

231. murein D,D-carboxypeptidase (murein5px4p) (periplasm), EC 3.4.16.4
   H2O + two disacharide linked murein units, pentapeptide crosslinked tetrapeptide (A2pm->D-ala) (middle of chain) <=> D-Alanine + two disacharide linked murein units, tetrapeptide corsslinked tetrapeptide (A2pm->D-ala) (middle of chain)  (cytosol)
   Genes: Cyan7822_2067 or Cyan7822_2278 or Cyan7822_2739 or Cyan7822_3198 or Cyan7822_4076 or Cyan7822_4202

232. murein D,D-carboxypeptidase (murein5px4px4p) (periplasm), EC 3.4.16.4
   H2O + three disacharide linked murein units (pentapeptide crosslinked tetrapeptide (A2pm->D-ala) tetrapeptide corsslinked tetrapeptide (A2pm->D-ala)) (middle of chain) <=> D-Alanine + three disacharide linked murein units (tetrapeptide crosslinked tetrapeptide (A2pm->D-ala) & tetrapeptide corsslinked tetrapeptide (A2pm->D-ala)) (middle of chain)  (cytosol)
   Genes: Cyan7822_2067 or Cyan7822_2278 or Cyan7822_2739 or Cyan7822_3198 or Cyan7822_4076 or Cyan7822_4202

233. murein D,D-carboxypeptidase (murein5p3p) (periplasm), EC 3.4.16.4
   D-Alanine + two linked disacharide tetrapeptide and tripeptide murein units (uncrosslinked, middle of chain) => H2O + two linked disacharide pentapeptide and tripeptide murein units (uncrosslinked, middle of chain)  (cytosol)
   Genes: Cyan7822_2067 or Cyan7822_2278 or Cyan7822_2739 or Cyan7822_3198 or Cyan7822_4076 or Cyan7822_4202

234. D-alanine:oxygen oxidoreductase (deaminating), EC 1.4.3.19
   H2O + O2 + D-Alanine => NH3 + H2O2 + Pyruvate  (cytosol)
   Genes: Cyan7822_5206

235. pyruvate synthase, EC 1.2.7.1
   Pyruvate + CoA + 2 Oxidized ferredoxin => H+ + CO2 + Acetyl-CoA + 2 Reduced ferredoxin  (cytosol)
   Genes: Cyan7822_3035

236. ferredoxin-NADP reductase, EC 1.18.1.2
   H+ + NADP + 2 Reduced ferredoxin <=> NADPH + 2 Oxidized ferredoxin  (cytosol)
   Genes: (Cyan7822_1057 and Cyan7822_0375) or (Cyan7822_1278 and Cyan7822_0375) or (Cyan7822_0088 and Cyan7822_0375) or (Cyan7822_0331 and Cyan7822_0375) or (Cyan7822_0333 and Cyan7822_0375)

237. Uptake Hydrogenase, EC 1.12.7.2
   2 Oxidized ferredoxin + H2 => 2 H+ + 2 Reduced ferredoxin  (cytosol)
   Genes: Cyan7822_1669 and Cyan7822_1668

238. ferredoxin-sulfite reductase, EC 1.8.7.1
   7 H+ + Sulfite + 6 Reduced ferredoxin => 3 H2O + H2S + 6 Oxidized ferredoxin  (cytosol)
   Genes: Cyan7822_0157

239. Oxygen Independent coproporphyrinogen-III oxidase
   2 NADPH + 2 S-Adenosyl-L-methionine + 4 Oxidized ferredoxin + CoproporphyrinogenIII => 2 H+ + 2 CO2 + 2 NADP + 2 L-Methionine + 4 Reduced ferredoxin + ProtoporphyrinogenIX + 2 5'-Deoxyadenosine  (cytosol)
   Genes: Cyan7822_4261 or Cyan7822_2575

240. protoporphyrinogen oxidase (aerobic), EC 1.3.3.4
   1.5 O2 + ProtoporphyrinogenIX => 3 H2O + Protoporphyrin  (cytosol)
   Genes: Cyan7822_5248

241. Mehler reaction, ferredoxin dependent
   O2 + 4 H+ + 4 Reduced ferredoxin => 2 H2O + 4 Oxidized ferredoxin  (cytosol)
   Genes: Cyan7822_2833 and Cyan7822_2829

242. Phosphoenolpyruvate:protein-L-histidine N-pros-phosphotransferase, EC 2.7.3.9
   Phosphoenolpyruvate + Protein histidine <=> Pyruvate + H+ + Protein N-pros-phosphohistidine  (cytosol)
   Genes: Cyan7822_3810

243. murein D,D-carboxypeptidase (murein5p4p) (periplasm), EC 3.4.16.4
   H2O + two linked disacharide pentapeptide and tetrapeptide murein units (uncrosslinked, middle of chain) => D-Alanine + two linked disacharide tetrapeptide murein units (uncrosslinked, middle of chain)  (cytosol)
   Genes: Cyan7822_2067 or Cyan7822_2278 or Cyan7822_2739 or Cyan7822_3198 or Cyan7822_4076 or Cyan7822_4202

244. murein L,D-carboxypeptidase (murein4p4p) (periplasm), EC 3.4.17.13
   H2O + two linked disacharide tetrapeptide murein units (uncrosslinked, middle of chain) => D-Alanine + two linked disacharide tetrapeptide and tripeptide murein units (uncrosslinked, middle of chain)  (cytosol)
   Genes: Cyan7822_1005

245. murein L,D-carboxypeptidase (murein5px3p) (periplasm), EC 3.4.17.13
   H2O + two disacharide linked murein units, pentapeptide corsslinked tripeptide (A2pm->A2pm) (middle of chain) <=> Ala-Ala + two disacharide linked murein units, tripeptide crosslinked tripeptide (A2pm->A2pm) (middle of chain)  (cytosol)
   Genes: Cyan7822_1005

246. Amylomaltase (maltohexaose), EC 2.4.1.25
   Maltose + Maltohexaose <=> D-Glucose + Maltoheptaose  (cytosol)
   Genes: Cyan7822_1182 or Cyan7822_5145

247. (3R)-3-Hydroxyacyl-CoA:NADP+ oxidoreductase, EC 1.1.1.36
   H+ + NADPH + 3-Oxodecanoyl-CoA <=> NADP + (R)-Hydroxydecanoyl-CoA  (cytosol)
   Genes: Cyan7822_1327

248. (R)-Hydroxyacyl-CoA:NADP oxidoreductase, EC 1.1.1.36
   H+ + NADPH + 3-Oxododecanoyl-CoA <=> NADP + (R)-3-Hydroxydodecanoyl-CoA  (cytosol)
   Genes: Cyan7822_1327

249. (3R)-3-Hydroxyacyl-CoA:NADP+ oxidoreductase, EC 1.1.1.36
   H+ + NADPH + 3-Oxotetradecanoyl-CoA <=> NADP + (R)-3-hydroxytetradecanoyl-coa  (cytosol)
   Genes: Cyan7822_1327

250. (3R)-3-Hydroxyacyl-CoA:NADP+ oxidoreductase, EC 1.1.1.36
   H+ + NADPH + 3-Oxohexanoyl-CoA <=> NADP + (R)-Hydroxyhexanoyl-CoA  (cytosol)
   Genes: Cyan7822_1327

251. (3R)-3-Hydroxyacyl-CoA:NADP+ oxidoreductase, EC 1.1.1.36
   H+ + NADPH + 3-Oxooctanoyl-CoA <=> NADP + (R)-Hydroxyoctanoyl-CoA  (cytosol)
   Genes: Cyan7822_1327

252. 2-dehydro-D-gluconate:NADP+ 2-oxidoreductase, EC 1.1.1.274
   NADP + 2-Keto-D-gluconic acid <=> H+ + NADPH + 2,5-diketo-D-gluconate  (cytosol)
   Genes: Cyan7822_1434

253. alpha-amylase, EC 3.2.1.1
   Starch <=> Dextrin  (cytosol)
   Genes: Cyan7822_1636

254. RNA-3'-phosphate:RNA ligase (cyclizing, AMP-forming), EC 6.5.1.4
   ATP + RNA 3'-terminal-phosphate => PPi + AMP + RNA terminal-2',3'-cyclic-phosphate  (cytosol)
   Genes: Cyan7822_1677

255. rxn07056, EC 3.5.1.19
   H2O + Amide => NH3 + Carboxylic acid  (cytosol)
   Genes: Cyan7822_2345 or Cyan7822_4670

256. sn-Glycero-3-phospho-1-inositol glycerophosphohydrolase, EC 3.1.4.46
   H2O + sn-glycero-3-Phospho-1-inositol => Glycerol-3-phosphate + L-Inositol  (cytosol)
   Genes: Cyan7822_2569 or Cyan7822_5301

257. Glycerophosphodiester phosphodiesterase (Glycerophosphoserine), EC 3.1.4.46
   H2O + Glycerophosphoserine => Glycerol-3-phosphate + L-Serine  (cytosol)
   Genes: Cyan7822_2569 or Cyan7822_5301

258. Allantoin amidohydrolase, EC 3.5.2.5
   H2O + Allantoin <=> H+ + Allantoate  (cytosol)
   Genes: Cyan7822_4325

259. 3-phytase, EC 3.1.3.8
   H2O + Phytate => H+ + Phosphate + Inositol 1,3,4,5,6-pentakisphosphate  (cytosol)
   Genes: Cyan7822_4445

260. N-ethylglycine:oxygen oxidoreductase (deaminating), EC 1.4.3.19
   H2O + O2 + N-Ethylglycine => H2O2 + Glyoxalate + Ethylamine  (cytosol)
   Genes: Cyan7822_5206

261. sarcosine:oxygen oxidoreductase (deaminating), EC 1.4.3.19
   H2O + O2 + Sarcosine => H2O2 + Glyoxalate + Methanamine  (cytosol)
   Genes: Cyan7822_5206

262. biotin-carboxyl-carrier-protein:carbon-dioxide ligase (ADP-forming), EC 6.3.4.14
   ATP + H2CO3 + Holo-[carboxylase] <=> H+ + ADP + Phosphate + Carboxybiotin-carboxyl-carrier protein  (cytosol)
   Genes: Cyan7822_5303

263. Gal-beta1->3GalNAc-beta1->4Gal-beta1->4Glc-beta1->1'Cer, EC 3.2.1.23
   H2O + GA1 => Galactose + GA2  (cytosol)
   Genes: Cyan7822_5582

264. beta-D-Galactosyl-1,4-beta-D-glucosylceramide, EC 3.2.1.52
   H2O + GA2 => N-Acetyl-D-chondrosamine + LacCer  (cytosol)
   Genes: Cyan7822_0729

265. Galactosylglycerol galactohydrolase, EC 3.2.1.23
   H2O + Galactosylglycerol => Glycerol + Galactose  (cytosol)
   Genes: Cyan7822_5582

266. Lactose 6-phosphate galactohydrolase, EC 3.2.1.23
   H2O + Lactose-6-phosphate => H+ + Phosphate + LACT  (cytosol)
   Genes: Cyan7822_5582

267. Lactose galactohydrolase, EC 3.2.1.23
   H2O + LACT => D-Glucose + Galactose  (cytosol)
   Genes: Cyan7822_5582

268. D-Galactosyl-N-acetyl-D-galactosaminyl-(N-acetylneuraminyl)-D-, EC 3.2.1.23
   H2O + GM1 => Galactose + GM2  (cytosol)
   Genes: Cyan7822_5582

269. 7,8-Dihydrobiopterin:NADP+ oxidoreductase, EC 1.1.1.153
   NADP + 7,8-Dihydrobiopterin <=> H+ + NADPH + Sepiapterin  (cytosol)
   Genes: Cyan7822_5590

270. S-Adenosyl-L-methionine:unsaturated-phospholipid methyltransferase, EC 2.1.1.79
   S-Adenosyl-L-methionine + Phospholipid olefinic fatty acid => H+ + S-Adenosyl-homocysteine + Phospholipid cyclopropane fatty acid  (cytosol)
   Genes: Cyan7822_6097

271. cyclopropane fatty acid synthase (Phosphatidylethanolamine, n-C16:0), EC 2.1.1.79
   2 S-Adenosyl-L-methionine + phosphatidylethanolamine dihexadec-9enoyl => 3 H+ + 2 S-Adenosyl-homocysteine + cyclopropane phosphatidylethanolamine dihexadec-9,10-cyclo-anoyl  (cytosol)
   Genes: Cyan7822_6097

272. cyclopropane fatty acid synthase (Phosphatidylethanolamine, n-C18:0), EC 2.1.1.79
   2 S-Adenosyl-L-methionine + phosphatidylethanolamine dioctadec-11-enoyl => 3 H+ + 2 S-Adenosyl-homocysteine + cyclopropane phosphatidylethanolamine dioctadec-11,12-cyclo-anoyl  (cytosol)
   Genes: Cyan7822_6097

273. L-Arabinono-1,5-lactone lactonohydrolase, EC 3.1.1.17
   H2O + L-Arabinono-1,5-lactone => H+ + L-Arabinonate  (cytosol)
   Genes: Cyan7822_6104

274. Hydorogen-peroxide:hydrogen-peroxide oxidoreductase, EC 1.11.1.7
   H2O2 + Methanol => 2 H2O + Formaldehyde  (cytosol)
   Genes: Cyan7822_6531

275. Plastoquinol:oxidized-plastocyanin oxidoreductase, EC 1.10.9.1
   2 Oxidized plastocyanin + Plastoquinol-9 <=> Plastoquinone A + 2 Reduced plastocyanin  (cytosol)

276. rxn11573
   Lycopene => beta-Carotene  (cytosol)

277. 5-Methyltetrahyfrofolate:(acceptor) oxidoreductase, EC 1.5.1.20
   FADH2 + 5-10-Methylenetetrahydrofolate <=> FAD + 5-Methyltetrahydrofolate  (cytosol)
   Genes: Cyan7822_3577

278. glycine-cleavage system (lipoamide) irreversible, mitochondrial, EC 2.1.2.10
   Tetrahydrofolate + S-aminomethyldihydrolipoamide => NH3 + 5-10-Methylenetetrahydrofolate + Dihydrolipoamide  (cytosol)
   Genes: Cyan7822_1224 and Cyan7822_2085 and Cyan7822_1909 and (Cyan7822_3243 or Cyan7822_2665)

279. Dihydrolipoamide:NAD+ oxidoreductase, EC 1.8.1.4
   NAD + Dihydrolipoamide <=> NADH + H+ + Lipoamide  (cytosol)
   Genes: Cyan7822_1909

280. glycine-cleavage complex (lipoamide), mitochondrial, EC 1.4.4.2
   H+ + Glycine + Lipoamide <=> CO2 + S-aminomethyldihydrolipoamide  (cytosol)
   Genes: Cyan7822_2085

281. Dihydrolipoamide:FAD+ oxidoreductase, EC 1.8.1.4
   FAD + Dihydrolipoamide <=> H+ + FADH2 + Lipoamide  (cytosol)
   Genes: Cyan7822_1909